PMID:32493902 mouse
GO-CAM causal activity model. Organism: Mus musculus.

Activities:
1. activity of Hst1 [mutant phenotype: PMID 32493902]
   part of: fertilization [PMID 32493902]

Gene products: Hst1